Alanine and Aspartate Metabolism in Trypanosoma cruzi Dm28c
Subsystem of iIS312_Trypomastigote, a genome-scale metabolic model of Trypanosoma cruzi Dm28c. It holds 2 reactions and 2 genes.

reaction | equation | compartment | EC | gene rule | PMID
Aspartate transaminase | 2-Oxoglutarate + L-Aspartate <=> L-Glutamate + Oxaloacetate | mitochondria | 2.6.1.1 | TCDM_00869 or TCDM_03633 | -
Aspartate transaminase | 2-Oxoglutarate + L-Aspartate <=> L-Glutamate + Oxaloacetate | cytosol | 2.6.1.1 | TCDM_00869 or TCDM_03633 | -

Genes: TCDM_00869, TCDM_03633